Commd3 mouse PMID:37072858
GO-CAM causal activity model. Organism: Mus musculus.

Activities:
1. activity of Commd3 [PMID 37072858]
   is causally upstream of or within intracellular copper ion homeostasis [PMID 37072858]
2. activity of Commd3 [PMID 37072858]
   is causally upstream of or within response to hormone [PMID 37072858]
3. activity of Commd3 [PMID 37072858]
   is causally upstream of or within gene expression [PMID 37072858]

Gene products: Commd3